Reaction: ATP + Coenzyme A + Acetate <-> ADP + Phosphate + Acetyl-CoA (SABIO-RK)

Archaeoglobus fulgidus: acetate---CoA ligase (ADP-forming) (EC 6.2.1.13), AF_1938 (O28341). Source: Novel type of ADP-forming acetyl coenzyme A synthetase in hyperthermophilic archaea: heterologous expression and characterization of isoenzymes from the sulfate reducer Archaeoglobus fulgidus and the methanogen Methanococcus jannaschii (PMID 11790732).
  - Acetyl-CoA + Phosphate + ADP => Acetate + ATP + Coenzyme A; rate law Michaelis-Menten; recombinant; 55 °C; concentration(unknown compound) 0.00036 mg/ml, concentration(Acetyl-CoA) 0.001 M, kcat 0.046 s^-1, concentration(ADP) 0.0005 M, concentration(Phosphate) 0.005 M
  - ATP + Acetate + Coenzyme A => Phosphate + Acetyl-CoA + ADP; rate law Michaelis-Menten; recombinant; 55 °C; Km(Acetate) 0.00258 M, concentration(ATP) 0.002 M, concentration(Coenzyme A) 0.0005 M, kcat/Km(Acetate) 700 M^-1 s^-1, kcat 1.84 s^-1
  - ATP + Acetate + Coenzyme A => Phosphate + ADP + Acetyl-CoA; rate law Michaelis-Menten; recombinant; 55 °C; kcat 3 s^-1, concentration(Acetate) 0.01 M, Km(ATP) 3e-05 M, concentration(Coenzyme A) 0.0005 M, kcat/Km(ATP) 1e+05 M^-1 s^-1
  - ATP + Coenzyme A + Acetate => Acetyl-CoA + ADP + Phosphate; rate law Michaelis-Menten; recombinant; 55 °C; concentration(ATP) 0.002 M, concentration(Acetate) 0.01 M, kcat 2.9 s^-1, kcat/Km(Coenzyme A) 5400 M^-1 s^-1, Km(Coenzyme A) 0.00053 M
Archaeoglobus fulgidus: acetate---CoA ligase (ADP-forming) (EC 6.2.1.13), AF_1211 (O29057). Source: Novel type of ADP-forming acetyl coenzyme A synthetase in hyperthermophilic archaea: heterologous expression and characterization of isoenzymes from the sulfate reducer Archaeoglobus fulgidus and the methanogen Methanococcus jannaschii (PMID 11790732).
  - Acetyl-CoA + Phosphate + ADP => Acetate + ATP + Coenzyme A; rate law Michaelis-Menten; recombinant; 55 °C; kcat 95 s^-1, concentration(Acetyl-CoA) 0 to 0.0001 M, concentration(unknown compound) 0.00036 mg/ml, concentration(ADP) 0.0005 M, Vmax 0.00125 katal g^-1, concentration(Phosphate) 0.005 M, Km(Acetyl-CoA) 1e-05 M, kcat/Km(Acetyl-CoA) 9.2e+06 M^-1 s^-1
  - ADP + Acetyl-CoA + Phosphate => Acetate + Coenzyme A + ATP; rate law Michaelis-Menten; recombinant; 55 °C; kcat 70 s^-1, Vmax 0.00125 katal g^-1, concentration(Phosphate) 0.005 M, concentration(unknown compound) 0.00036 mg/ml, Km(ADP) 7e-06 M, kcat/Km(ADP) 1e+07 M^-1 s^-1, concentration(Acetyl-CoA) 0.0002 M
  - ADP + Acetyl-CoA + Phosphate => ATP + Coenzyme A + Acetate; rate law Michaelis-Menten; recombinant; 55 °C; kcat/Km(Phosphate) 5.2e+05 M^-1 s^-1, concentration(ADP) 0.0005 M, Vmax 0.00125 katal g^-1, concentration(Acetyl-CoA) 0.0002 M, kcat 58 s^-1, concentration(unknown compound) 0.00036 mg/ml, Km(Phosphate) 0.00011 M
  - Acetate + ATP + Coenzyme A => Acetyl-CoA + Phosphate + ADP; rate law Michaelis-Menten; recombinant; 55 °C; kcat 138 s^-1, concentration(Coenzyme A) 0.0005 M, concentration(ATP) 0.002 M, Km(Acetate) 0.00034 M, kcat/Km(Acetate) 4e+05 M^-1 s^-1, Vmax 0.001083 katal g^-1
  - ATP + Acetate + Coenzyme A => ADP + Acetyl-CoA + Phosphate; rate law Michaelis-Menten; recombinant; 55 °C; concentration(Acetate) 0.01 M, Km(ATP) 0.000133 M, kcat 150 s^-1, concentration(Coenzyme A) 0.0005 M, kcat/Km(ATP) 1.12e+06 M^-1 s^-1, Vmax 0.001083 katal g^-1
  - Coenzyme A + ATP + Acetate => Acetyl-CoA + Phosphate + ADP; rate law Michaelis-Menten; recombinant; 55 °C; kcat 110 s^-1, Km(Coenzyme A) 2.7e-05 M, Vmax 0.001083 katal g^-1, concentration(ATP) 0.002 M, kcat/Km(Coenzyme A) 4e+06 M^-1 s^-1, concentration(Acetate) 0.01 M
Methanocaldococcus jannaschii: acetate---CoA ligase (ADP-forming) (EC 6.2.1.13), MJ0590 (Q58010). Source: Novel type of ADP-forming acetyl coenzyme A synthetase in hyperthermophilic archaea: heterologous expression and characterization of isoenzymes from the sulfate reducer Archaeoglobus fulgidus and the methanogen Methanococcus jannaschii (PMID 11790732).
  - ADP + Phosphate + Acetyl-CoA => Acetate + Coenzyme A + ATP; rate law Michaelis-Menten; recombinant; 55 °C; concentration(ADP) 0.0005 M, Km(Acetyl-CoA) 3.7e-05 M, concentration(Phosphate) 0.005 M
  - Acetyl-CoA + Phosphate + ADP => Acetate + Coenzyme A + ATP; rate law Michaelis-Menten; recombinant; 55 °C; concentration(Acetyl-CoA) 0.0002 M, concentration(Phosphate) 0.005 M, Km(ADP) 1.5e-05 M
  - ADP + Acetyl-CoA + Phosphate => Acetate + ATP + Coenzyme A; rate law Michaelis-Menten; recombinant; 55 °C; Km(Phosphate) 0.00047 M, concentration(Acetyl-CoA) 0.0002 M, concentration(ADP) 0.0005 M
Pyrococcus furiosus: acetate---CoA ligase (ADP-forming) (EC 6.2.1.13).
  - ADP + Acetyl-CoA + Phosphate => ATP + Acetate + Coenzyme A; rate law Michaelis-Menten; pH 8.4, 80 °C; concentration(Acetyl-CoA) 0.0001 M, Km(Phosphate) 0.000396 M, kcat 182 s^-1, concentration(ADP) 0.001 M, concentration(Phosphate) 5e-05 to 0.01 M, kcat/Km(Phosphate) 4.6e+05 M^-1 s^-1
  - ATP + Acetate + Coenzyme A => Phosphate + Acetyl-CoA + ADP; pH 8.4, 80 °C; kcat 82 s^-1, concentration(ATP) 0.0002 to 0.003 M, kcat/Km(ATP) 1.7e+05 M^-1 s^-1, Km(ATP) 0.000477 M, concentration(Coenzyme A) 0.0005 M, concentration(Acetate) 0.01 M
  - ATP + Coenzyme A + Acetate => ADP + Phosphate + Acetyl-CoA; pH 8.4, 80 °C; concentration(Acetate) 0.01 M, concentration(Coenzyme A) 5e-06 to 0.0005 M, kcat 73 s^-1, Km(Coenzyme A) 1.8e-05 M, concentration(ATP) 0.003 M, kcat/Km(Coenzyme A) 4.06e+06 M^-1 s^-1
  - ADP + Phosphate + Acetyl-CoA => ATP + Coenzyme A + Acetate; rate law Michaelis-Menten; pH 8.4, 80 °C; kcat/Km(ADP) 1.89e+06 M^-1 s^-1, Km(ADP) 6.1e-05 M, kcat 115 s^-1, concentration(ADP) 3e-05 to 0.002 M, concentration(Phosphate) 0.01 M, concentration(Acetyl-CoA) 0.0001 M
  - Phosphate + ADP + Acetyl-CoA => Coenzyme A + Acetate + ATP; rate law Michaelis-Menten; pH 8.4, 80 °C; concentration(ADP) 0.002 M, kcat 42 s^-1, Km(Acetyl-CoA) 2.6e-05 M, kcat/Km(Acetyl-CoA) 1.62e+06 M^-1 s^-1, concentration(Phosphate) 0.01 M, concentration(Acetyl-CoA) 1e-06 to 0.0002 M
  - ATP + Coenzyme A + Acetate => Phosphate + Acetyl-CoA + ADP; pH 8.4, 80 °C; concentration(Coenzyme A) 0.0005 M, concentration(Acetate) 0.0001 to 0.01 M, concentration(ATP) 0.002 M, kcat 67 s^-1, Km(Acetate) 0.0107 M, kcat/Km(Acetate) 6000 M^-1 s^-1
Pyrococcus furiosus: acetate---CoA ligase (ADP-forming) (EC 6.2.1.13), acdBI (E7FHP1), acdAI (E7FI45), acdBI (E7FHP1). Source: Purification and characterization of two reversible and ADP-dependent acetyl coenzyme A synthetases from the hyperthermophilic archaeon Pyrococcus furiosus (PMID 8830684).
  - ADP + Phosphate + Acetyl-CoA => ATP + Acetate + Coenzyme A; rate law Michaelis-Menten; pH 8.4, 80 °C; concentration(ADP) 3e-05 to 0.002 M, concentration(Acetyl-CoA) 0.0001 M, kcat 203 s^-1, concentration(Phosphate) 0.01 M, Km(ADP) 0.00015 M, kcat/Km(ADP) 1.35e+06 M^-1 s^-1
  - Acetyl-CoA + ADP + Phosphate => Coenzyme A + Acetate + ATP; rate law Michaelis-Menten; pH 8.4, 80 °C; Km(Acetyl-CoA) 2.5e-05 M, concentration(Phosphate) 0.01 M, kcat 157 s^-1, kcat/Km(Acetyl-CoA) 6.28e+06 M^-1 s^-1, concentration(ADP) 0.002 M, concentration(Acetyl-CoA) 1e-05 to 0.0002 M
  - ATP + Acetate + Coenzyme A => Acetyl-CoA + Phosphate + ADP; pH 8.4, 80 °C; concentration(Coenzyme A) 0.0005 M, kcat/Km(Acetate) 6e+04 M^-1 s^-1, concentration(ATP) 0.003 M, Km(Acetate) 0.0011 M, concentration(Acetate) 0.0001 to 0.01 M, kcat 65 s^-1
Pyrococcus furiosus: acetate---CoA ligase (ADP-forming) (EC 6.2.1.13), acdAI (E7FI45), acdBI (E7FHP1), acdBI (E7FHP1). Source: Acetyl coenzyme A synthetase (ADP forming) from the hyperthermophilic Archaeon pyrococcus furiosus: identification, cloning, separate expression of the encoding genes, acdAI and acdBI, in Escherichia coli, and in vitro reconstitution of the active heterotetrameric enzyme from its recombinant subunits (PMID 10482538).
  - Acetyl-CoA + Phosphate + ADP => Acetate + Coenzyme A + ATP; recombinant; pH 8, 55 °C; concentration(Phosphate) 0.005 M, Vmax 0.0001833 katal g^-1, concentration(Acetyl-CoA) 0.0002 M, Km(ADP) 6e-05 M, concentration(ADP) 0 to 0.0005 M
  - Acetyl-CoA + ADP + Phosphate => ATP + Coenzyme A + Acetate; recombinant; pH 8, 55 °C; concentration(Phosphate) 0 to 0.005 M, Km(Phosphate) 0.0001 M, Vmax 0.0001833 katal g^-1, concentration(ADP) 0.0005 M, concentration(Acetyl-CoA) 0.0002 M
  - Acetate + ATP + Coenzyme A => Phosphate + Acetyl-CoA + ADP; recombinant; 55 °C; Km(Acetate) 0.0008 M, Vmax 0.0003333 katal g^-1
  - ATP + Acetate + Coenzyme A => Phosphate + ADP + Acetyl-CoA; recombinant; 55 °C; Vmax 0.0003333 katal g^-1, Km(Coenzyme A) 2.1e-05 M
Pyrococcus furiosus: acetate---CoA ligase (ADP-forming) (EC 6.2.1.13), acdAI (E7FI45), acdBI (E7FHP1), acdAI (E7FI45). Source: Acetyl coenzyme A synthetase (ADP forming) from the hyperthermophilic Archaeon pyrococcus furiosus: identification, cloning, separate expression of the encoding genes, acdAI and acdBI, in Escherichia coli, and in vitro reconstitution of the active heterotetrameric enzyme from its recombinant subunits (PMID 10482538).
  - ADP + Acetyl-CoA + Phosphate => ATP + Acetate + Coenzyme A; recombinant; pH 8, 55 °C; Km(Acetyl-CoA) 1.9e-05 M, Vmax 0.0001833 katal g^-1, concentration(Phosphate) 0.005 M, concentration(Acetyl-CoA) 0 to 0.0002 M, concentration(ADP) 0.0005 M
  - Coenzyme A + ATP + Acetate => Phosphate + Acetyl-CoA + ADP; recombinant; 55 °C; Km(ATP) 9e-05 M, Vmax 0.0003333 katal g^-1
Pyrococcus furiosus: acetate---CoA ligase (ADP-forming) (EC 6.2.1.13), acdBII (Q8TZY8), acdAII (Q8U3D6), acdBII (Q8TZY8). Source: Purification and characterization of two reversible and ADP-dependent acetyl coenzyme A synthetases from the hyperthermophilic archaeon Pyrococcus furiosus (PMID 8830684).
  - Phosphate + ADP + Acetyl-CoA => ATP + Acetate + Coenzyme A; rate law Michaelis-Menten; pH 8.4, 80 °C; kcat 117 s^-1, concentration(Acetyl-CoA) 0.0001 M, kcat/Km(Phosphate) 2e+05 M^-1 s^-1, concentration(ADP) 0.001 M, concentration(Phosphate) 5e-05 to 0.01 M, Km(Phosphate) 0.00058 M